Pathway: 4-amino-4-deoxy-alpha-L-arabinose undecaprenyl phosphate biosynthesis
Organism: Pseudomonas fluorescens (strain Pf0-1)

Class: Glycolipid biosynthesis

Sub-pathway: 4-amino-4-deoxy-alpha-L-arabinose undecaprenyl phosphate from UDP-4-deoxy-4-formamido-beta-L-arabinose and undecaprenyl phosphate
Step 1 of 2: Undecaprenyl-phosphate 4-deoxy-4-formamido-L-arabinose transferase, gene arnC (Pfl01_2842), UniProt Q3KCC2, EC 2.4.2.53
  UDP-4-deoxy-4-formamido-beta-L-arabinose + di-trans,octa-cis-undecaprenyl phosphate = 4-deoxy-4-formamido-alpha-L-arabinopyranosyl di-trans,octa-cis-undecaprenyl phosphate + UDP [RHEA:27722]
  Location: Cell inner membrane; Multi-pass membrane protein
  Evidence for the pathway: by sequence model
Step 2 of 2: Probable 4-deoxy-4-formamido-L-arabinose-phosphoundecaprenol deformylase ArnD, gene arnD (Pfl01_2844), UniProt Q3KCC0, EC 3.5.1.n3
  4-deoxy-4-formamido-alpha-L-arabinopyranosyl di-trans,octa-cis-undecaprenyl phosphate + H2O = 4-amino-4-deoxy-alpha-L-arabinopyranosyl di-trans,octa-cis-undecaprenyl phosphate + formate [RHEA:27734]
  Function: Catalyzes the deformylation of 4-deoxy-4-formamido-L-arabinose-phosphoundecaprenol to 4-amino-4-deoxy-L-arabinose-phosphoundecaprenol. The modified arabinose is attached to lipid A and is required for resistance to polymyxin and cationic antimicrobial peptides.
  Evidence for the pathway: by sequence model
